Organism: Clostridium beijerinckii (strain ATCC 51743 / NCIMB 8052) (Clostridium acetobutylicum)

Sub-pathway: acetyl-CoA from myo-inositol
Step 2 of 7: Inosose dehydratase, gene iolE (Cbei_4546), UniProt A6M225, EC 4.2.1.44
  scyllo-inosose = 3D-3,5/4-trihydroxycyclohexane-1,2-dione + H2O [RHEA:14065]
  Cofactors: glutathione, Co(2+), Mn(2+)
  Function: Catalyzes the dehydration of inosose (2-keto-myo-inositol, 2KMI or 2,4,6/3,5-pentahydroxycyclohexanone) to 3D-(3,5/4)-trihydroxycyclohexane-1,2-dione (D-2,3-diketo-4-deoxy-epi-inositol).
  Evidence for the pathway: by sequence model
Step 5 of 7: 5-dehydro-2-deoxygluconokinase, gene iolC (Cbei_4550), UniProt A6M229, EC 2.7.1.92
  5-dehydro-2-deoxy-D-gluconate + ATP = 6-phospho-5-dehydro-2-deoxy-D-gluconate + ADP + H(+) [RHEA:13497]
  Evidence for the pathway: by sequence model

Pathway: myo-inositol degradation into acetyl-CoA (polyol metabolism) in Clostridium beijerinckii (strain ATCC 51743 / NCIMB 8052) (Clostridium acetobutylicum).
